Taurine and hypotaurine metabolism in Crypthecodinium cohnii
Subsystem of Berzins2022 - Crypthecodinium cohnii medium scale model (BioModels MODEL2112300001), a genome-scale metabolic model of Crypthecodinium cohnii. It holds 3 reactions.

reaction | equation | compartment | EC | gene rule | PMID
CYSAMO: Cysteamine:oxygen oxidoreductase | Oxygen + Cysteamine <=> 2 H+ + Hypotaurine | cytoplasm | 1.13.11.19 | - | -
3SALACBOXL: 3-sulfino-L-alanine carboxy-lyase | H+ + 3-Sulfino-L-alanine <=> CO2 + Hypotaurine | cytoplasm | 4.1.1.15, 4.1.1.29 | - | -
CYSO: Cysteine oxidase | Oxygen + L-Cysteine <=> 2 H+ + 3-Sulfino-L-alanine | cytoplasm | 1.13.11.20 | - | -